Binding to ACE2 leads to Dysregulation, ACE2 expression and activity
Key event relationship 2311, AOP-Wiki
Upstream event: Binding to ACE2
Downstream event: Dysregulation, ACE2 expression and activity

Part of:
- Viral spike protein interaction with ACE2 leads to microvascular dysfunction, via ACE2 dysregulation (AOP 385)
- Binding of S-protein to ACE2 in enterocytes induces ACE2 dysregulation leading to gut dysbiosis (AOP 428)

Description:
This KER summarises the evidence for dysregulation of ACE2 (KE 1854) as a result of its interaction with the viral spike (S) protein of SARS-CoV and SARS-CoV2 (KE1739). This interaction is likely an important aspect of COVID-19 pathogenesis. As the initial step of SARS-CoV2 infection, it is a potential target for intervention at the point of viral entry on cellular level, but also latter for treatment of the disease during viral replication at organism level. In addition, it is important to summarise exiting evidence for this KER and evaluate the WoE for the prevailing hypotheses that COVID-19 pathogenesis (and hence relevant treatments) is largely governed by the binding of the S protein to ACE2 leading to down-regulation of its physiological function as a protease that converts Angotensin II to Angiotensin 1-7 and hence disturbs the balance within the RAS system. Evidence summary and evaluation should also help identify key data/evidence gaps and inform critical tests and approaches to fill them.

Evidence collection:
Literature Identification - PubMed Search -initially performed in January 2021 and updated July 2022 using the following search syntax (1): (((SARS-COV[Title/Abstract]) AND (ACE2[Title/Abstract])) AND ((upregulation[Title/Abstract]) OR (up-regulation[Title/Abstract]) OR (downregulation[Title/Abstract]) OR (down-regulation[Title/Abstract]) OR (increase[Title/Abstract]) OR (decrease[Title/Abstract]))) NOT (review)).
Additional targeted search for ACE2 internalisation was performed in April 2021 using search syntax (2): ((ACE2[title/abstract]) AND (internalize)) NOT (review[Publication Type]).
In December 2021, additional serch was performed with the aim to identify evidence for the KER specific for the intestinal tract. The followingg search syntax was used (((((gut[Title/Abstract]) OR (enterocytes[Title/Abstract]) OR (intestinal[Title/Abstract]))) AND (SARS)) AND (ACE2[Title/Abstract])) NOT (review[Publication Type])
Note that the searches are inclusive of both SARS-CoV and CoV2 viruses.
Literature screen - Focused full text screen of literature idenntified by the search (1) [all literature was screened from the initial search [303 references] and only 2022 literature [188 references] was screened from the updated search]: include studies which measure or model any mechanistic aspect of regulation of ACE2 function (mRNA expression, protein expression, emzymatic cativity, shedding) after SARS-CoV2 exposure; exclude reviews and hypothesis papers.
Additional studies identified as follow up on screened references, or identified as relevant from different information channels (e.g. Linkedin), were also included even if they did not appear in the literature initial identification step. For search (2) only focused title screen was done.
Literature analysis of included studies - Analyze the evidence considering different levels of biological organization, time concordance and stressor complexity (whether the study includes recombinant S-protein, non-replicating pseudo virus or replicating virus).

Weight of evidence:
Aspect of ACE2 dysregulation after S-binding | WoE | Rationale | Empirical evidence Ref.
Molecular level view ACE2 enzymatic function is dysregulated | Moderate ↑ | Plausibility - Moderate: Enzymatic function of ACE2 as a protease can be affected by allosteric interaction with S-protein by analogy to many other enzymes (Liu & Nussinov 2016; Dutta 2022; Wang DS 2022; Trozzi 2022). However, empirical evidence for ACE2 and other stressors/allosteric modulators is limited, also because not many small molecule inhibitors or activators have been identified. (Important knowledge gap and high priority future research and development] Empirical evidence - Moderate: There is empirical evidence that the S proteins (FL or RBD) from both SARS-CoV and SARS-Cov2 S virus which are known to bind to ACE2 with different affinity affect ACE2 enzymatic function. Most evidence shows increase in enzymatic activity (Kcat and/or KM) of ACE2 for different substrates in chemico and in vivo (plasma from infected patients or even recovered COBID19 patients). Relationship to higher effect depending on the S-binding activity is demonstrated (Kiseleva (2021)). Dose dependence is demonstrated (Kiseleva (2021); Jinghua). Not all substrates are affected equally. Most affected is DBAK and not AngII. (Future research need on the structural aspects of ACE2 activity for different substrates, role of ACE2 in KKS vs RAS system, identification and characterisation of ACE2 modulating agents). One study (Daniell et., al (2022) is inconsistent with the majority (finds decreased ACE2 activity with commonly used pseudo substrate). Further analysis of the assays used (conditions, calculations of activity, substrate concentration/availability) is need to assess the reasons of the inconsistency. Interestingly this study finds increase of the level ACE2 protein itself in the plasma testing system. | Kiseleva (2021) [10.1093/jb/mvab041] Jinghua Lu (2020) [10.1074/jbc.RA120.015303] §Reindl-Schwaighofer (2021) [10.1164/rccm.202101-0142LE] Patel (2021) [10.1183/13993003.03730-2020] Daniell (2022) [10.1016/j.omtm.2022.07.003]
Cellular/Tissue-Plasma level view ACE2 protein level is dysregulated | High Dysregulation of ACE2 level for the cellular and tissue compartments is dysregulated in a complementary manner ↓ cell membrane ↑ extracellular/interstitium/plasma Together with the dysregulated enzymatic activity (see section above): important implications for effects on higher organisational levels remain to be explored | Plausibility - High: Cell membrane bound ACE2 is known to be cleaved/shed from the cell membrane by cellular proteases ADAM17/TACE (Liu & Nussinov 2016; Dutta 2022; Wang DS 2022; Trozzi 2022). This shedding effectively downregulates the protein level of enzymatically active ACE2 on the cell surface while releasing the catalytically active ectodomain in the tissue interstitium and plasma. [knowledge gap: significance of ACE2 shedding and cell/tissue distribution of the catalytic activity for function. (ii) role of endocrine, paracrine, hormonal activity of ACE2 catalytic substrates and products] Empirical evidence - High: There is extensive and consistent empirical evidence that the S proteins (FL or RBD) from both SARS-CoV and SARS-Cov2 S virus, stimulate ACE2 shedding by its known proteases ADAM17/TACE, but also another protease that also cleaves the S protein itself (TMPRASS). There is also evidence that ACE2 is internalised into the cell following interaction with recombinant S proteins (FL or RBD) or non-replicating spike protein containing pseudo-SARS-CoV. It is assumed that the ectodomain and its enzymatic activity is also internalised. However there is also evidence which shows that the S-protein is internalised without the ACE2 codomain (Heurich, 2014). The differences in the studies can be explained by closer examination of the experimental conditions, labels and antibodies used (as ACE2 ectodomain is cleaved after interaction with S protein it is important which antibody is used to detect it and where is the label placed when recombinant GFP chimeras are used). Overall, the evidence demonstrates that S protein (and virus by analogy) can enter cells by endocytosis, but it remains to be elucidated how prevalent and pathophysiologically significant this entry mechanism is compared to the membrane fusion mechanism. From the point of view of ACE2 regulation, the latter mechanism together with the consistently observed ACE2 shedding, would imply externalisation and not internalisation of the ACE2 activity following interaction with the virus. | Haga 2008 10.1073/pnas.0711241105 Haga 2010 10.1016/j.antiviral.2009.12.001 Glowacka 2010 10.1128/JVI.01248-09 Patra 2020 10.1371/journal.ppat.1009128 Lei (2021) [10.1161/CIRCRESAHA.121.318902] Gao X (2022) [10.1016/j.jinf.2022.06.030] Taglauer (2022) [10.1016/j.ajpath.2021.12.011] Ackermann (2020) [10.1056/NEJMoa2015432] Yijia Li (2021) [10.1172/JCI148635] Reindl-Schwaighofer (2021) [10.1164/rccm.202101-0142LE] Lundström (2021) [10.1002/jmv.27144] Wank K. (2022) [10.1161/HYPERTENSIONAHA.121.18295] El-Shennawy (2022) [10.1038/s41467-021-27893-2] Mariappan (2022) [10.1016/j.biochi.2022.06.005] Taglauer (2022) [10.1016/j.ajpath.2021.12.011] Daniell (2022) [10.1016/j.omtm.2022.07.003] Patel 2021 10.1183/13993003.03730-2020 Raghavan (2021) -10.3389/fcvm.2021.687783 Gorshkov 2022 - 10.1021/acsnano.0c05975 Inoue, 2007 - 10.1128/JVI.00253-07 Wang H., 2008 -10.1038/cr.2008.15 Wang S., 2008 -10.1016/j.virusres.2008.03.004 Heurich, 2014 -10.1128/JVI.02202-13
Cellular level view Ace2 mRNA level is dysregulated | Moderate ↓ ? ↑ | Plausibility - Moderate: ACE2 is an ISG and is differentially expressed in may systems relevant to viral replication and innate immune response. However there is no evidence (to my knowledge) that ACE2 itself, after binding to its substrates can initiate intracellular signalling that would lead to differential mRNA expression. It is plausible however, that ACE2 dysregulation can modulate mRNA expression from number of genes (including the ace2 gene itself) indirectly via the resulting dysregulation of levels of its substrates, products and their effect on their receptors. Hence the “moderate” call. It is not highly plausible, although not impossible that direct S-binding (independent of replication/ persistency of the stress) can lead to Ace2 mRNA dysregulation. Empirical evidence – Moderate (related to direct S-binding): There are number of studies reporting that exposure to the Spike protein, non-replicating pseudoviruses or replicating viruses can be associated with differential expression of Ace2 mRNA in different tissues or interstitial fluids (e,g BALF, saliva, nasopharyngeal swabs). However, the evidence appears conflicting in terms of the direction of the dyregulation. Both up and down regulation are reported and no obvious pattern emerges yet as to the critical factor for the two types of regulation (tissue or fluid type; in vitro/in vivo; replicating/non-replicating stressor; time of measurement after stress; presence of dead vs infected v.s bystander cells etc.). Further analysis of the details of the test systems is needed to elucidate the underlying aspects of the apparent inconsistences and conflicting evidence in test systems other than the GI tract (see Uncertainties and Inconsistences section for the relevant analysis in the GI tract). | Li (2020) [10.1016/j.bbrc.2020.04.010] Lieberman (2020) [10.1371/journal.pbio.3000849] Feng (2020) [10.3389/fmolb.2020.568954] Garvin (2020) [10.7554/eLife.59177] Lee (2020) [10.1080/22221751.2020.1827985] Heuberger (2021) [0.15252/emmm.202013191] Lamers (2020) [10.1126/science.abc1669] ¥Taglauer (2022) [10.1016/j.ajpath.2021.12.011] *Khan (2022) [10.1093/cvr/cvac097] *Pistollato (2022) [10.1016/j.reprotox.2022.04.011] Nataf & Pays (2021) [10.3390/ijms221910440] Triana (2021) [10.15252/msb.202110232] @Volbeda (2021) [10.1186/s13054-021-03631-4] ^Gao X (2022) [10.1016/j.jinf.2022.06.030]

Biological plausibility:
Angiotensin-converting enzyme 2 (ACE2) is a transmembrne protein which under normal physiological conditions acts as a carboxypeptidase with broad substrate specificity. Angiotensin II is recognised as the main substrate of ACE2, but ACE2 hydrolyses a number of other biologically active peptides including DABK, apelin-13, neurotensin(1–11), dynorphin A-1–13), β-casomorphin-(1–7), and ghrelin (Vickers 2002, Humming, 2007). Hence, ACE2 is one of the major regulating enzymes in the local tissues and systemic plasma RAS and KKs systems, mainly balancing the action of its homologue ACE.
In the gut, ACE2 interacts with the Broad Neutral (0) Amino Acid Transporter 1 (B0AT1) (Slc6a19) and chaperons its membrane expression. As B0AT1 mediates the uptake of neutral dietary amino acids, such as tryptophan and glutamine, into intestinal cells (Camargo, 2009), ACE2 is indirectly involved in regulating intestinal amino acid homeostasis, expression of antimicrobial peptides, and the gut microbiome (Camargo, 2020, Hashimoto, 2012).
Considering the above, it is plausible that interference with any aspect of the ACE2 expression, it’s enzymatic or B0AT1s-shaperone function represents a potential target for dysregulation with a wide range of downstream effects.
ACE2 is not known to act as a classical receptor that would itself initiate intracellular signalling cascades after binding of ligands or substrates and very few selective inhibitors or stimulators of its activity are available to study the effects of potential stressors and modulators of ACE2. However, binding of SARS-CoV and SARS-CoV2 spike protein to ACE2 has been demonstrated (refs from Event: 1739) and this interaction represents an essential step for viral entry into the cells (refs from Event: 1738).
How interaction of ACE2 with the spike protein (KE upstream) perturbs ACE2 function (KEdownstream) is evaluated in the empirical evidence section of this KER.
At a molecular level, it is plausible that binding of the spike protein to the extracellular domain of ACE2 may perturb the catalytic activity of both, the cell membrane mACE2 or the cleaved catalytically active ectodomain sACE2, by allosteric interaction with the catalytic site (Liu & Nussinov 2016; Dutta 2022; Wang DS 2022; Trozzi 2022).
Interaction with spike protein may also perturb the shedding of ACE2 catalytic ectodomain. ACE2 is constitutively cleaved (shed) mainly by another membrane bound metalloprotease ADAM17, also known as TACE, TNFalpha Converting Enzyme (Zunke 2017) in a number of cells and tissues (Guy 2008 in human cardiac myofibroblasts; Peng Jia, 2009 in human lung epithelial cells and BALF; Werner, 2005 in canine epithelial polarised kidney MDCKII cells stabilly expressing ACE2; Iwata, 2009 in Chinese Hamster Ovary Cells). The exact role of constitutive ACE2 shedding is not well understood, but proteolytc ectodomain shedding of membrane proteins is a fundamental post-translational regulatory mechanism of the activity/function of a wide variety of proteins, including growth factors, cytokines, receptors and cell adhesion proteins (Lichtenthaler et al., 2018).
Binding of the spike (S) protein from both SARS-CoV has been associated with cleavage of the ACE2 ecodomain by TACE/ ADAM17 (Haga 2008, Haga 2010, Jocher, 2022), but also by another host protease TMPRASS2 (Heurich, 2014; Shula 2011) which also cleaves the Spike protein itself thus mediating viral entry by fusion of the cellular and viral membranes. Spike protein mediated ADAM17 shedding of ACE2 has not been demonstrated for SARS-CoV2 (to my knowledge). However, the interplay between spike and these proteases has been suggested as critical and linked events based on analogy and also some structure-function considerations (Schreiber 2020; Heasly 2022; Zipeto 2020). It is plausible then, that the spike induced shedding of ACE2 (via ADAM17 or other proteases) perturbs the distribution of the catalytically active mACE2/sACE2 and consequently differentially dysregulates ACE2 function/activity locally and systematically (Wysocki 2010). This in turn would have significant implications for the development of therapies that would target ACE2 activity and the RAS system appropriately in terms of delivery and timing.
Additionally, it is plausible that membrane bound ACE2 is down-regulated due to endocytosis of viral particles as suggested by earlier studies with SARS-CoV spike protein (Inoue, 2007; Wang H., 2008; Wang S., 2008) but also with SARS-CoV2 spike protein (Raghavan 2021, Gorshkov 2022). The relative contribution of the membrane fusion versus endocyitic route varies for the two SARS-CoV viruses (CoV1 and CoV2). This difference has been suggested as an important aspect of the differential infectivity and transmissibility of the two viruses (Zhu, 2021). It may also affect the relative magnitude and direction of mACE2 and sACE2 dyregulation.
Finally, transcriptional dysregulation of ACE2 mRNA synthesis is also plausible, but the process is not likely to be an immediate consequence of spike binding to ACE2, but rather requires some downstream signalling (potentially other intermediate KEs)and time for the biosynthesis of the mRNA and protein. Consistent with this, there is evidence that Ace2 (human but not the mouse), is an Interferon Stimulated Gene (ISG) activated also by some other viruses, inflammation, hypoxia and Synthetic dsRNA, poly(I:C) (Ziegler, 2020, Smith, 2020; Salka 2021, Zhuang 2020). However, it emerges that interferons and viruses stimulate a particular truncated form of ACE2, the dACE2 and not the full length ACE2 (Onabajo 2020; Scagnolari, 2021; Blume, 2021; Oliveto, 2022). The significance of this (post?)transcriptional modulation of Ace2 mRNA is not clear, and the enzymatic activity of the product of the alternatively spliced or, Ace2 mRNA initiated from a different promotor (which contains the catalytic domain but not the spike protein binding site) has not been examined. In addition, there is some evidence that S-protein binding can also lead to (direct?) suppression of ACE2 and Type I Interferon synthesis. To facilitate the analysis of the WoE for relevant perturbation of ACE2 as related to mRNA synthesis following the interaction with SARS-CoV and SARS-CoV2 spike protein, existing empirical evidence is outlined in the KER highlighting considerations for stressor type and time concordance between the two KEs.

Empirical evidence:
This KER summarises the evidence for dysregulation of ACE2 (KE 1854) as a result of binding of the viral spike (S) protein of SARS-COV and SARS-COV2 (KE1739). This is likely an important aspect of COVID19 pathogenesis as an initial step it is a potential target for intervention at (re)infection but also for treatment of the disease. In addition, it is important to summarise the exiting evidence for this KER as the majority of hypotheses on the pathogenesis of COVID19 and potential treatments consider S protein binding leads to down-regulation of ACE2.
The evidence included in this KER was identified in the period between October 2020 and March 2021 with a Pubmed search syntax……, and additional targeted searches for specific aspects to ACE2 regulation. The searches were aimed to identify the evidence for the effect of SARS-COV or SARS-COV2 on any aspect ofACE2 regulation i.e. effect on expression of ACE2 at mRNA or protein level, ACE2 shedding and enzymatic activity, all described in KE 1854.
The studies generally use SARS-COV or SARS-COV2 Virus like Particles (pseudovirus), recombinant or transiently expressed S protein from SARS-COV and SARS-COV2 (in Table 1 designated S protein (1) and S-protein (2), respectively) in various cell lines e.g. Vero E6 and Huh7-that express endogenous ACE2 or HEK293T transfected with ACE2 expressing vectors. Concurrent increase of the soluble form of ACE2 (sACE2) and/or enzymatic (peptidase) activity is monitored in some of the studies (Table).
The evidence mostly relates to evaluation of direct binding of S protein to ACE2, but some evidence is indirect and can potentially relate to dysregulation resulting from infection progression/viral replication and reinfection of new cells in the context of the parallel inflammatory processes.
Details of the evidence for dysregulation of ACE2 at mRNA and protein level (including enzymatic activity) as a result of interaction with SARS-COV 1 and 2 S proteins: : https://aopwiki.org/system/dragonfly/production/2022/02/12/8oiauj0w7m_Empirical_evidence_ACE2_dysregulation_120222.pdf
GI tract specific evidence for dysregulation at mRNA level
Stressor | "dose" | ACE2 mesuement | dysregultion type | time point | test system | tissue | species | note | note2 | ref
SARS-COV2 | 1 MOI | protein - cell lysate | up | 72hpi | cell ine | GI - colorectal adenocarcinoma | human | | | Lee at all (2020) 10.1080/22221751.2020.1827985
SARS-COV2 | 1 MOI | mRNA -qRT-PCR | up | 72hpi | cell ine | GI - colorectal adenocarcinoma | human | |
SARS-COV2 | 1 MOI | mRNA - qRT-PCR | up | 48hpi | organoid -3D | GI - colon | human | | | Heuberger et al., 2021 10.15252/emmm.202013191
SARS-COV2 | 1 MOI | mRNA - bulk transcriptomics | up | 48hpi | organoid -3D | GI - colon | human | |
SARS-COV2 | 1 MOI | mRNA - bulk RNAsec | up* | 60hpi | organoid -3D | GI- illeum | human | *modest? (24h not disscussed. See Nataf & Pays (2021) | in DIF organoids | Lamers et al., 2020 10.1126/science.abc1669
SARS-COV1 | 1 MOI | mRNA - bulk RNAsec | up* | 24hpi 60hpi | organoid -3D | GI- illeum | human | *modest? | in EXP organoids
SARS-COV2 | 1 MOI | mRNA - bulk RNAsec | down | 24hpi | organoid -3D | GI- illeum | human | re-analysed data by Lamers et al., 2020 | Concomitant down-reg of B0AT transporter. But note all genes that they looked at were down at 24 and recovered by 60hpi. | Nataf & Pays (2021) [10.3390/ijms221910440
SARS-COV2 | 1000K pfu | mRNA - scRNAseq | down | 12hpi 24hpi | organoid -2D | GI - illeum | human | down-reg effect in both infected and bystanders compared to mock | | Triana et al., (2021) [10.15252/msb.202110232]
SARS-COV2 | 1000K pfu | mRNA - scRNAseq | down | 12hpi 24hpi | organoid -2D | GI - colon | human | down-reg effect only in infected cells, no effect in bystanders compared to mock |

Uncertainties and inconsistencies:
Evidence Collection Strategy
The literature search is not comprehensive or systematic and needs continuous improvement.
In all of the studies reviewed here, ACE2 dysregulation following exposure to recombinant S-protein and replicating virus is considered as equivalent for the prpose of evaluationg ACE2 dysregulation. However, it should be noted that the literature screening step showed that inflammation and exposure to other stressors (nanomaterials and other viruses, like influenza) were also associated with ACE2 dysregulation, indicating that aspects of the stressor multiplication and/or persistency, additional to the S-protein binding, may be responsible for the observed ACE2 dyregulation. These references were tagged but not further analysed and not included in this KER that is focused on S-protein binding. They can be informative if this KER is eventually modified and potentially split into two: (i) direct/adjacent KER (studies examining ACE2 dysregulation after direct and short term exposure to S-protein binding or non-replicating pseudoviruses) and (ii) indirect/nonadjacent KER (studies with replication virus and persistent infection).
Focus on GI tract relevant evidence (published in https://doi.org/10.3390/jcm11185400)
Both ACE2 down and up regulation are observed in the gut as in the other test systems (see gut unreated evidence table). The apparent inconsistences regarding the direction and magnitude of ACE2 dysregulation in the different studies may reflect the dynamic, temporal components of the dysregulation driven not only by the interaction of ACE2 with the surface viral components i.e. S-protein binding, but also by the interaction of the replicating viral components with the innate immunity response elements, particularly in the test systems with replicating viruses used with the GI-tract-derived organoids.
ACE2 mRNA down-regulation in SARS-COV2 treated GI-derived organoids is reported in one study using scRANseq analysis (Triana et al., (2021). The down-regulation was specific to enterocytes actively replication the virus. Another study Nataf & Pays (2021) also reports profound but transient ACE mRNA down regulation.
Evidence for SARS-COV2 mediated up-regulation of ACE2 mRNA in GI-tract derived organoids is also available (Lamers et al., 2020; Lee at all (2020); Heuberger et al., 2021) and consistent with the similar studies in many other tissue/organ systems (see evidence table for other organs above). This is also consistent with the finding that ace2 is an Interferon Stimulated Gene (IFG) in airway epithelial cells (Ziegler, 2020) and also in colon enterocytes (Heuberger et al., 2021). In fact, all there studies also demonstrate a time concordance of ACE2 mRNA up-regulation with stimulation of ISG response in the infected organoids (Lamers et al., 2020; Lee at all (2020); Heuberger et al., 2021). Interestingly, even the scRNAseq study by Triana et al., 2021 which zoomed on specific cells within the organoid found that SARS-COV2 treatment induced distinct proinflammatory and ISG expression profiles in infected and bystander cells in the organoid. Namely, expression of interferon-stimulated genes was pronounced in bystander cells, while the infected cells showed strong NFkB/TNF-mediated pro-inflammatory response but a limited production of ISGs, suggesting that while SARS-CoV-2 may activate ISG by paracrine signaling, it may suppress the autocrine action of interferon i.e inducton of IGS including ACE2 in infected cells. This would be consistent with down-regulation of ACE2 in the infected cells observed in this study. In addition, this may explain why in some studies down-regulation of ACE2 mRNA can be observed under certain conditions (e.g. bulk mRNA measurements) and at some (earlier) time points of replication. Furthermore, the relationship of an observed increase of ACE2 mRNA to dysregulation at protein and enzymatic level remains to be elucidated. Indeed, most recently Harnik et al. 2021 (10.1038/s42255-021-00504-6) examined the spatial discordances between mRNAs and proteins in the intestinal epithelium and their significance for interpretation of transcriptomic data. Such apparent discordances have also been reported in the heart and lung tissue in mice and human (KE1854).
Identification of alternative forms of ACE2 mRNA and protein, an N-terminus truncated dACE2, which appears to have distinct transcriptional regulation profile compared to flACE2 (Onabajo et al, 2020, Janakowski et al (2021) - 0.1016/ j.isci.2021.102928) may also account for some of the observed inconsistences. However, a detailed analysis of experimental conditions in past, and careful design of probes and primers in future studies is necessary. Interestingly, concomitant down and up regulation of 97kD and 80kD anti-ACE2 polyclonal Ab-reacting proteins has been detected in differentiating human colon adenocarcinoma cell line HT29 (Bártová et al. (2020) 10.18632/aging.202221). Considering only one form of ACE2 relevant (97KD the only form detected in HEK293 and A549), the authors conclude that ACE2 is down-regulated in mature differntiatiatiated enterocytes compared to undifferentiated ones. This is in contrast to all mRNA and even cytoimmunostaining studies described above which demonstrate that a highest level of ACE2, both mRNA and protein is detected in the mature enterocytes and at the brush borders of the intestine and 3D organoids (eg. Lamers et all., 2020, Lee et al., 2020; Hauberge et al., 2021; Triana et al., 2021). Notably, the initial analysis by Onabajo et al, 2020 found that dACE2 mRNA is enriched in in squamous tumors of the respiratory, gastrointestinal and urogenital tracts.
The uncertainties and uncosnstances disused above illustrate clearly the need for careful characterization of the test systems to facilitate robust interpretation of the results.
In addition, we note that to date (to our knowledge), the majority of studies related to SARS-COV2-mediated ACE2 dysregulation, focus on ACE2 mRNA expression while structural/protein and functional studies are lacking, particularly in the gastro intestinal system. The novel gut-derived organoid systems can help address this gap by monitoring level and cell distribution of ACE2 protein as well as its function as B0AT1chaperon, via monitoring the membrane expression and/or the transporter function of B0AT1 itself. In addition, treatment with S-protein and/or non-replicating SARS-COV2 pseudo-viruses [Minghai & Zhang (2021) 10.7150/ijbs.59184], may help address better any potential direct effect of S-binding on ACE2 dysregulation. Finally, a development of more complex organoid systems that would also include microbiota or elements of the immune and/or vascular system are needed to better examine ACE2 dysregulation by SARS-COV2 but also the effects of such dysreulation at higher organizational level and in conjunction with the other elements of the RAS system.
Finally, evidence on up- or down-regulation of ACE2 in the GI tract of SARS-COV infected patients is not available to our knowledge. Examining the GI specific transcriptomic, proteomic and biomarker databases of COVID19 patents may help address some of these uncertainties.

Known modulating factors:
Modulating Factor (MF) | MF Specification | Effect(s) on the KER | Reference(s)
| | |
Sex | both male and female sex (XX and XY chromosomes) | ACE2 localizes to the X sex chromosome, displaying higher expression in female than in male tissues [1], contributing to explain why women have milder disease progression. Lower levels of ACE2 in SARS-CoV-2 patients has been associated with higher rates of severe outcomes [2]. In particular, ACE2 is involved in the protection of acute lung injury [3], as reduction in ACE2 levels after infection has been associated with severe lung injury [4]. Because females have higher ACE2 levels, presumably more ACE2 remains available after viral entry and impairs severe lung and cardiac manifestation. | 1. doi: 10.1177/1933719115597760 2. doi: 10.3390/ijms21082948 3. doi: 10.1038/nature03712 4. doi: 10.1038/nm1267
Chemicals (weak evidence) | PFAS (PFOA) | One study showed that PFOA upregulates ACE2 expression in lungs [1]. | 1. doi: 10.1016/j.toxrep.2021.11.014
Vitamin D moderate evidence) | Vit D deficiency | ACE2 is expressed in the human vascular endothelium and the respiratory epithelium [1]. VDR is also highly expressed in the lung tissue [2]. The effect of vitamin D and VDR on RAS occurs via both induction of ACE2/Ang (1-7) and the vasoactive Mas Receptor axis activity and inhibition of renin and of the ACE/Ang II/AT1R axis, thereby increasing expression and concentration of ACE2, MasR and Ang (1–7) [3]. Thus, vitamin D and VDR exert a vasorelaxant, anti-hypertensive modulation of the axis. Supportive evidence is provided by a VDR agonist, calcitriol, that down-regulated RAS activation in a rat model of acute lung injury [2]. The association of low vitamin D status with overactivation of RAS regulated by ACE2 has been observed also in non-infectious diseases [4]. Therefore, low vitamin D status, through a reduced VDR ligand, supports ACE2 dysregulation and ACE2/ACE imbalance, directly impacting the endothelium of lung vessels [5]. | 1. doi: 10.3390/cells9071652 2. doi: 10.3892/mmr.2017.7546 3. doi: 10.1002/rmv.2119 4. doi: 10.1016/j.jsbmb.2021.105965 5. doi: 10.1007/s10456-021-09805-6
Genetic factors | | Currently, many studies focus on the impact of ACE2 SNPs that alter its expression level. However, SNPs that facilitate binding to S protein have not been inspected in a systematic and genome-wide manner. Many authors have postulated that SNPs in the ACE2 gene (Xp22.2) could affect the binding affinity of SARS-CoV-2 [1]. Altered binding between ACE2 and the S protein is expected to affect the RAS cascade, but no conclusive evidence has been identified so far. | 1. doi: 10.1097/FPC.0000000000000436
Pre-existing heart failure | | The dysregulation of ACE2 and of the RAS system is a characteristic of several cardiovascular pathologies having detrimental inflammatory effects, both locally (in the heart) and systematically [1]. Recently, evidence showed that the S protein itself has profound effects on the normal functioning of the cardiac pericytes also by non-infective mechanisms, e.g., by stimulating the pericyte-mediated release of pro-inflammatory factors that can lead to endothelial cell death [2]. | 1: https://doi.org/10.1016/j.cbi.2021.109738 2: https://doi.org/10.1042/CS20210735
Diet | Several dietary compounds impact the ACE axis | Many proteins found in seaweed have ACE-inhibiting properties and are thought to shift the balance of RAS towards the less inflammatory ACE2/Ang (1-7)/MAS axis [215]. Resveratrol, a stilbene compound found in several plant foods, appears to be able to promote this pathway as well, as it was found in multiple in vitro and in vivo studies to decrease the expression of angiotensinogen, ACE, and AT1R, and increase the expression of the AT2R and Mas receptor [206,216]. | 206: http://doi.org/10.1007/s11010-021-04275-2 215: http://doi.org/10.1093/nutrit/nuaa126 216: http://doi.org/10.1080/21623945.2021.1965315